1,6-anhydro-N-acetylmuramate degradation in Salmonella typhimurium (strain LT2 / SGSC1412 / ATCC 700720)

Class: Amino-sugar metabolism

Member: Anhydro-N-acetylmuramic acid kinase, gene anmK (STM1446), UniProt Q8ZPN1, EC 2.7.1.170
  1,6-anhydro-N-acetyl-beta-muramate + ATP + H2O = N-acetyl-D-muramate 6-phosphate + ADP + H(+) [RHEA:24952]
  Evidence for the pathway: by sequence model
Member: N-acetylmuramic acid 6-phosphate etherase, gene murQ (STM2571), UniProt Q8ZN25, EC 4.2.1.126
  N-acetyl-D-muramate 6-phosphate + H2O = N-acetyl-D-glucosamine 6-phosphate + (R)-lactate [RHEA:26410]
  Function: Specifically catalyzes the cleavage of the D-lactyl ether substituent of MurNAc 6-phosphate, producing GlcNAc 6-phosphate and D-lactate. Together with AnmK, is also required for the utilization of anhydro-N-acetylmuramic acid (anhMurNAc) either imported from the medium or derived from its own cell wall murein, and thus plays a role in cell wall recycling.
  Evidence for the pathway: by sequence model
